# Sodium salamidacetate
KEGG drug D07612
Also called: o-Carbamoylphenoxyacetic acid sodium salt; Clinit-n (TN)

[Properties]
* Formula: C9H8NO4. Na
* Exact mass: 217.0351
* Mol weight: 217.15

[Efficacy]
* Analgesic, Anti-inflammatory, Antipyretic

[Class]
* Anti-inflammatory
* DG01504  Nonsteroidal anti-inflammatory drug (NSAID)
* DG01909  Anti-inflammatory drug, salicylic acid derivatives

[Classification]
* Drug groups > Anti-inflammatory > DG01504  Nonsteroidal anti-inflammatory drug (NSAID) > DG01909  Anti-inflammatory drug, salicylic acid derivatives

[Cross-references]
* CAS: 3785-32-8
* PubChem: 51091921
* LigandBox: D07612
* NIKKAJI: J82.001F
